heterotrimeric G-protein GTPase
Rhea reaction RHEA:19669 (part 7 of 11)

Enzyme classification: EC 3.6.5.1, heterotrimeric G-protein GTPase; EC 3.6.5.n1, elongation factor 4; EC 3.6.5.2, small monomeric GTPase; EC 3.6.5.3, protein-synthesizing GTPase; EC 3.6.5.4, signal-recognition-particle GTPase; EC 3.6.5.5, dynamin GTPase; EC 3.6.5.6, tubulin GTPase
Equation: GTP + H2O = GDP + phosphate + H(+)
Participants:
- GTP [GTP(4−)]: CHEBI:37565; formula C10H12N5O14P3, charge -4; SMILES Nc1nc2c(ncn2[C@@H]2O[C@H](COP(=O)([O-])OP(=O)([O-])OP(=O)([O-])[O-])[C@@H](O)[C@H]2O)c(=O)[nH]1
- H2O [water]: CHEBI:15377; formula H2O, charge 0; SMILES O
- GDP [GDP(3−)]: CHEBI:58189; formula C10H12N5O11P2, charge -3; SMILES Nc1nc2c(ncn2[C@@H]2O[C@H](COP(=O)([O-])OP(=O)([O-])[O-])[C@@H](O)[C@H]2O)c(=O)[nH]1
- phosphate [hydrogenphosphate]: CHEBI:43474; formula HO4P, charge -2; SMILES O=P([O-])([O-])O
- H(+) [hydron]: CHEBI:15378; formula H, charge 1; SMILES [H+]
Reaction SMILES (left to right): NC1=NC2=C(N=CN2[C@@H]2O[C@H](COP(=O)([O-])OP(=O)([O-])OP(=O)([O-])[O-])[C@@H](O)[C@H]2O)C(=O)N1.[H]O[H]>>NC1=NC2=C(N=CN2[C@@H]2O[C@H](COP(=O)([O-])OP(=O)([O-])[O-])[C@@H](O)[C@H]2O)C(=O)N1.O=P([O-])([O-])O.[H+]
Status: approved, chemically balanced.
Gene Ontology function: GO:0003924 GTPase activity
Cross-references: Reactome R-HSA-8851494.6; EcoCyc RXN0-5462; MetaCyc RXN0-5462; KEGG R00335
Comment: RHEA:19669 part of RHEA:64904 RHEA:19669 part of RHEA:83279
Specific form of: a ribonucleoside 5'-triphosphate + H2O = a ribonucleoside 5'-diphosphate + phosphate + H(+) (RHEA:23680)

- Gracilaria tenuistipitata var. liui (Red alga): tufA, Elongation factor Tu, chloroplastic (Q6B8Y0; physiological direction left-to-right; by sequence model)
- Gracilariopsis lemaneiformis (Red alga) (Gracilaria lemaneiformis): tufA, Elongation factor Tu, chloroplastic (P50377; physiological direction left-to-right; by sequence model)
- Granulibacter bethesdensis (strain ATCC BAA-1260 / CGDNIH1): lepA, Elongation factor 4 (Q0BRZ7; by sequence model); tuf, Elongation factor Tu (Q0BUQ2; physiological direction left-to-right; by sequence model)
- Guillardia theta (Cryptophyte) (Cryptomonas phi): tufA, Elongation factor Tu, chloroplastic (P19457; physiological direction left-to-right; by sequence model); tubA, Tubulin alpha chain, nucleomorph (Q9SCC8; physiological direction left-to-right; by similarity)
- Gymnochlora stellata (Unicellular marine alga): tufA, Elongation factor Tu, chloroplastic (O63930; physiological direction left-to-right; by sequence model)
- Haemonchus contortus (Barber pole worm): Tubulin alpha chain (P50719; physiological direction left-to-right; by similarity)
- Haemophilus ducreyi (strain 35000HP / ATCC 700724): tufA, Elongation factor Tu (Q7TTF9; physiological direction left-to-right; by sequence model); lepA, Elongation factor 4 (Q7VL73; by sequence model)
- Haemophilus influenzae (strain 86-028NP): tuf2, Elongation factor Tu 2 (Q4QMT5; physiological direction left-to-right; by sequence model); tuf1, Elongation factor Tu 1 (Q4QMW6; physiological direction left-to-right; by sequence model); lepA, Elongation factor 4 (Q4QPM8; by sequence model)
- Haemophilus influenzae (strain ATCC 51907 / DSM 11121 / KW20 / Rd): lepA, Elongation factor 4 (P43729; by sequence model); tufA, Elongation factor Tu (P43926; physiological direction left-to-right; by sequence model); HI_1637, Ras-like GTPase HI_1637 (P44280; by similarity); ffh, Signal recognition particle protein (P44518; by sequence model); ftsY, Signal recognition particle receptor FtsY (P44870; by sequence model); bipA, Large ribosomal subunit assembly factor BipA (P44910; by sequence model)
- Haemophilus influenzae (strain PittEE): tuf1, Elongation factor Tu (A5U9R1; physiological direction left-to-right; by sequence model); lepA, Elongation factor 4 (A5UBC2; by sequence model)
- Haemophilus influenzae (strain PittGG): lepA, Elongation factor 4 (A5UFI9; by sequence model); tuf, Elongation factor Tu (A5UHC1; physiological direction left-to-right; by sequence model)
- Hahella chejuensis (strain KCTC 2396): tuf1, Elongation factor Tu (Q2S8Z8; physiological direction left-to-right; by sequence model); lepA, Elongation factor 4 (Q2SL35; by sequence model)
- Halalkalibacterium halodurans (strain ATCC BAA-125 / DSM 18197 / FERM 7344 / JCM 9153 / C-125) (Bacillus halodurans): lepA, Elongation factor 4 (Q9KD76; by sequence model); tuf, Elongation factor Tu (Q9Z9L6; physiological direction left-to-right; by sequence model)
- Haloarcula marismortui (strain ATCC 43049 / DSM 3752 / JCM 8966 / VKM B-1809) (Halobacterium marismortui): tuf, Elongation factor 1-alpha (P16018; physiological direction left-to-right; by sequence model); srp54, Signal recognition particle 54 kDa protein (Q5UY20; by sequence model); eif2g, Translation initiation factor 2 subunit gamma (Q5UYS2; by sequence model)
- Halobacterium salinarum (strain ATCC 29341 / DSM 671 / R1): eif2g, Translation initiation factor 2 subunit gamma (B0R6Y7; by sequence model); srp54, Signal recognition particle 54 kDa protein (B0R7X3; by sequence model); tuf, Elongation factor 1-alpha (B0R8C3; physiological direction left-to-right; by sequence model)
- Halobacterium salinarum (strain ATCC 700922 / JCM 11081 / NRC-1) (Halobacterium halobium): tuf, Elongation factor 1-alpha (Q9HM89; physiological direction left-to-right; by sequence model); srp54, Signal recognition particle 54 kDa protein (Q9HMN5; by sequence model); eif2g, Translation initiation factor 2 subunit gamma (Q9HNK9; by sequence model)
- Haloferax volcanii (strain ATCC 29605 / DSM 3757 / JCM 8879 / NBRC 14742 / NCIMB 2012 / VKM B-1768 / DS2) (Halobacterium volcanii): ftsY, Signal recognition particle receptor FtsY (D4GYW6; by sequence model); srp54, Signal recognition particle 54 kDa protein (Q977V2; by sequence model)
- Haloquadratum walsbyi (strain DSM 16790 / HBSQ001): srp54, Signal recognition particle 54 kDa protein (Q18EV2; by sequence model); tuf, Elongation factor 1-alpha (Q18EY5; physiological direction left-to-right; by sequence model); eif2g, Translation initiation factor 2 subunit gamma (Q18KI6; by sequence model)
- Halorhodospira halophila (strain DSM 244 / SL1) (Ectothiorhodospira halophila (strain DSM 244 / SL1)): tuf1, Elongation factor Tu 1 (A1WVC4; physiological direction left-to-right; by sequence model); tuf2, Elongation factor Tu 2 (A1WVD6; physiological direction left-to-right; by sequence model)
- Halorubrum lacusprofundi (strain ATCC 49239 / DSM 5036 / JCM 8891 / ACAM 34): eif2g, Translation initiation factor 2 subunit gamma (B9LSM6; by sequence model); srp54, Signal recognition particle 54 kDa protein (B9LT33; by sequence model)
- Hamiltonella defensa subsp. Acyrthosiphon pisum (strain 5AT): lepA, Elongation factor 4 (C4K3Z1; by sequence model); tuf, Elongation factor Tu (C4K4F8; physiological direction left-to-right; by sequence model)
- Harvey murine sarcoma virus: H-RAS, Transforming protein p29 (P01115; by similarity)
- Helicobacter acinonychis (strain Sheeba): tuf, Elongation factor Tu (Q17VM8; physiological direction left-to-right; by sequence model); lepA, Elongation factor 4 (Q17X87; by sequence model)
- Helicobacter hepaticus (strain ATCC 51449 / 3B1): tuf, Elongation factor Tu (Q7VJ74; physiological direction left-to-right; by sequence model); lepA, Elongation factor 4 (Q7VJZ1; by sequence model)
- Helicobacter mustelae (strain ATCC 43772 / CCUG 25715 / CIP 103759 / LMG 18044 / NCTC 12198 / R85-136P) (Campylobacter mustelae): ftsY, Signal recognition particle receptor FtsY (D3UJA7; by sequence model)
- Helicobacter pylori (strain DSM 105292 / G27): tuf, Elongation factor Tu (B5Z8K3; physiological direction left-to-right; by sequence model); lepA, Elongation factor 4 (B5ZAB8; by sequence model)
- Helicobacter pylori (strain HPAG1): lepA, Elongation factor 4 (Q1CUF5; by sequence model)
- Helicobacter pylori (strain J99 / ATCC 700824) (Campylobacter pylori J99): tuf, Elongation factor Tu (Q9ZK19; physiological direction left-to-right; by sequence model); ffh, Signal recognition particle protein (Q9ZK62; by sequence model); ftsY, Signal recognition particle receptor FtsY (Q9ZL80; by sequence model); bipA, Large ribosomal subunit assembly factor BipA (Q9ZLZ3; by sequence model); lepA, Elongation factor 4 (Q9ZM93; by sequence model)
- Helicobacter pylori (strain P12): lepA, Elongation factor 4 (B6JKS8; by sequence model); tuf, Elongation factor Tu (B6JN44; physiological direction left-to-right; by sequence model)
- Helicobacter pylori (strain Shi470): lepA, Elongation factor 4 (B2USI5; by sequence model); tuf, Elongation factor Tu (B2UUW8; physiological direction left-to-right; by sequence model)
- Helicosporidium sp. subsp. Simulium jonesii (Green alga): tufA, Elongation factor Tu, plastid (Q2EEV7; physiological direction left-to-right; by sequence model)
- Heliobacterium modesticaldum (strain ATCC 51547 / Ice1): lepA, Elongation factor 4 (B0TAD2; by sequence model); tuf, Elongation factor Tu (B0TC54; physiological direction left-to-right; by sequence model)
- Hendra virus (isolate Horse/Autralia/Hendra/1994): L, RNA-directed RNA polymerase L (O89344; by similarity)
- Herminiimonas arsenicoxydans: lepA, Elongation factor 4 (A4G6S1; by sequence model); tuf1, Elongation factor Tu (A4G9U0; physiological direction left-to-right; by sequence model)
- Herpetosiphon aurantiacus (Herpetosiphon giganteus): tuf, Elongation factor Tu (P42477; physiological direction left-to-right; by sequence model)
- Hirame rhabdovirus (strain Korea/CA 9703/1997) (HIRRV): L, RNA-directed RNA polymerase L (Q77SJ8; by similarity)
- Histophilus somni (strain 129Pt) (Haemophilus somnus): tuf1, Elongation factor Tu (Q0I1U9; physiological direction left-to-right; by sequence model); lepA, Elongation factor 4 (Q0I4Z1; by sequence model)
- Histophilus somni (strain 2336) (Haemophilus somnus): lepA, Elongation factor 4 (B0USR9; by sequence model); tuf, Elongation factor Tu (B0UV21; physiological direction left-to-right; by sequence model)
- Histoplasma mississippiense (Darling's disease fungus): GUF1, Translation factor GUF1, mitochondrial (A6RGX9; by sequence model)
- Homarus americanus (American lobster): Tubulin alpha-1 chain (Q25008; physiological direction left-to-right; by similarity); Tubulin alpha-2 chain (Q94570; physiological direction left-to-right; by similarity); Tubulin alpha-3 chain (Q94572; physiological direction left-to-right; by similarity)
- Hordeum vulgare (Barley): SRP54-1, Signal recognition particle subunit SRP54 1 (P49968; physiological direction left-to-right; by similarity); SRP54-2, Signal recognition particle subunit SRP54 2 (P49969; physiological direction left-to-right; by similarity); SRP54-3, Signal recognition particle subunit SRP54 3 (P49970; physiological direction left-to-right; by similarity); TUBA1, Tubulin alpha-1 chain (Q43473; physiological direction left-to-right; by similarity); TUBA2, Tubulin alpha-2 chain (Q96460; physiological direction left-to-right; by similarity); TUBA3, Tubulin alpha-3 chain (Q9ZRR5; physiological direction left-to-right; by similarity)
- Human metapneumovirus (strain CAN97-83) (HMPV): L, RNA-directed RNA polymerase L (Q6WB93; by similarity)
- Human parainfluenza 2 virus (strain Toshiba) (HPIV-2): L, RNA-directed RNA polymerase L (P26676; by similarity)
- Human parainfluenza 3 virus (strain Wash/47885/57) (HPIV-3) (Human parainfluenza 3 virus (strain NIH 47885)): L, RNA-directed RNA polymerase L (P12577; by similarity)
- Human respiratory syncytial virus: L, RNA-directed RNA polymerase L (Q9IWW8; by similarity)
- Human respiratory syncytial virus A (strain A2): L, RNA-directed RNA polymerase L (P28887; curator inference; PMID:28104450)
- Human respiratory syncytial virus B (strain B1): L, RNA-directed RNA polymerase L (O36635; by similarity)
- Hydra vulgaris (Hydra) (Hydra attenuata): RAS2, Ras-like protein RAS2 (P38976; by similarity); RAS1, Ras-like protein RAS1 (P51539; by similarity)
- Hydrogenobaculum sp. (strain Y04AAS1): lepA, Elongation factor 4 (B4U6M2; by sequence model)
- Hydrogenovibrio crunogenus (strain DSM 25203 / XCL-2) (Thiomicrospira crunogena): lepA, Elongation factor 4 (Q31HP5; by sequence model); tuf1, Elongation factor Tu (Q31IY4; physiological direction left-to-right; by sequence model)
- Hymenobacter ocellatus (Parahymenobacter ocellatus): tuf, Elongation factor Tu (P42480; physiological direction left-to-right; by sequence model)
- Hyperthermus butylicus (strain DSM 5456 / JCM 9403 / PLM1-5): tuf, Elongation factor 1-alpha (A2BN41; physiological direction left-to-right; by sequence model); srp54, Signal recognition particle 54 kDa protein (A2BNB5; by sequence model)
- Hyphomonas neptunium (strain ATCC 15444): tuf2, Elongation factor Tu 2 (Q0BYB2; physiological direction left-to-right; by sequence model); tuf1, Elongation factor Tu 1 (Q0C1F4; physiological direction left-to-right; by sequence model); lepA, Elongation factor 4 (Q0C5X0; by sequence model)
- Idiomarina loihiensis (strain ATCC BAA-735 / DSM 15497 / L2-TR): tuf1, Elongation factor Tu (Q5QWA3; physiological direction left-to-right; by sequence model); lepA, Elongation factor 4 (Q5R104; by sequence model)
- Ignicoccus hospitalis (strain KIN4/I / DSM 18386 / JCM 14125): tuf, Elongation factor 1-alpha (A8ABM5; physiological direction left-to-right; by sequence model)
- Infectious hematopoietic necrosis virus (strain Oregon69) (IHNV): L, RNA-directed RNA polymerase L (Q82707; by similarity)
- Infectious hematopoietic necrosis virus (strain WRAC) (IHNV): L, RNA-directed RNA polymerase L (Q82685; by similarity)
- Isfahan virus (ISFV): L, RNA-directed RNA polymerase L (Q5K2K3; by similarity)
- Ixodes scapularis (Black-legged tick) (Deer tick): ISCW003920, Translation factor GUF1 homolog, mitochondrial (B7PJS6; by sequence model)
- Jannaschia sp. (strain CCS1): lepA, Elongation factor 4 (Q28LR4; by sequence model); tuf1, Elongation factor Tu (Q28UW7; physiological direction left-to-right; by sequence model)
- Janthinobacterium sp. (strain Marseille) (Minibacterium massiliensis): lepA, Elongation factor 4 (A6SXR0; by sequence model); tuf1, Elongation factor Tu (A6T3K6; physiological direction left-to-right; by sequence model)
- Karelsulcia muelleri (strain GWSS) (Sulcia muelleri): tuf, Elongation factor Tu (A8Z5T8; physiological direction left-to-right; by sequence model)
- Kineococcus radiotolerans (strain ATCC BAA-149 / DSM 14245 / SRS30216): tuf, Elongation factor Tu (A6W5T5; physiological direction left-to-right; by sequence model); lepA, Elongation factor 4 (A6WDJ3; by sequence model)
- Kirsten murine sarcoma virus: K-RAS, GTPase KRas (P01117; by similarity)
- Kitasatospora aureofaciens (Streptomyces aureofaciens): tuf1, Elongation factor Tu (O33594; physiological direction left-to-right; by sequence model)
- Klebsiella pneumoniae subsp. pneumoniae (strain ATCC 700721 / MGH 78578): lepA, Elongation factor 4 (A6TCI3; by sequence model); tufA, Elongation factor Tu (A6TEX7; physiological direction left-to-right; by sequence model)
- Klebsiella variicola (strain 342) (Klebsiella pneumoniae): lepA, Elongation factor 4 (B5XNG8; by sequence model)
- Kluyveromyces lactis (strain ATCC 8585 / CBS 2359 / DSM 70799 / NBRC 1267 / NRRL Y-1140 / WM37) (Yeast) (Candida sphaerica): EFT1, Elongation factor 2 (Q6CPQ9; physiological direction left-to-right; by similarity); KLLA0D18557g, GPN-loop GTPase 3 (Q6CQA6; physiological direction left-to-right; by similarity); GUF1, Translation factor GUF1, mitochondrial (Q6CUH2; by sequence model); SAR1, Small COPII coat GTPase SAR1 (Q6CWR7); RHO1, GTP-binding protein Rho1 (Q8J212; physiological direction left-to-right; by similarity)
- Kocuria rhizophila (strain ATCC 9341 / DSM 348 / NBRC 103217 / DC2201): lepA, Elongation factor 4 (B2GHU9; by sequence model); tuf, Elongation factor Tu (B2GIL2; physiological direction left-to-right; by sequence model)
- Komagataella pastoris (Yeast) (Pichia pastoris): EFT1, Elongation factor 2 (Q874B9; physiological direction left-to-right; by similarity)
- Komagataella phaffii (strain GS115 / ATCC 20864) (Yeast) (Pichia pastoris): SAR1, Small COPII coat GTPase SAR1 (Q9P4C8)
- Koribacter versatilis (strain Ellin345): tuf1, Elongation factor Tu (Q1IHG6; physiological direction left-to-right; by sequence model); lepA, Elongation factor 4 (Q1IV51; by sequence model)
- Kosmotoga olearia (strain ATCC BAA-1733 / DSM 21960 / TBF 19.5.1): tuf, Elongation factor Tu (C5CGR6; physiological direction left-to-right; by sequence model)
- Kryptolebias marmoratus (Mangrove killifish) (Rivulus marmoratus): kras, GTPase KRas (Q5EFX7; by similarity)
- Laccaria bicolor (Bicoloured deceiver) (Laccaria laccata var. bicolor): Ras-like protein (O93856; by similarity)
- Laccaria bicolor (strain S238N-H82 / ATCC MYA-4686) (Bicoloured deceiver) (Laccaria laccata var. bicolor): GUF1, Translation factor GUF1, mitochondrial (B0CS18; by sequence model)
- Lachancea thermotolerans (strain ATCC 56472 / CBS 6340 / NRRL Y-8284) (Yeast) (Kluyveromyces thermotolerans): GUF1, Translation factor GUF1, mitochondrial (C5DN84; by sequence model)
- Lachnoclostridium phytofermentans (strain ATCC 700394 / DSM 18823 / ISDg) (Clostridium phytofermentans): lepA, Elongation factor 4 (A9KKU4; by sequence model); tuf, Elongation factor Tu (A9KRZ4; physiological direction left-to-right; by sequence model)
- Lachnospira eligens (strain ATCC 27750 / DSM 3376 / VPI C15-48 / C15-B4) (Eubacterium eligens): tuf, Elongation factor Tu (C4Z2R9; physiological direction left-to-right; by sequence model); lepA, Elongation factor 4 (C4Z541; by sequence model)
- Lacticaseibacillus casei (strain BL23) (Lactobacillus casei): tuf, Elongation factor Tu (B3WE38; physiological direction left-to-right; by sequence model); lepA, Elongation factor 4 (B3WEQ5; by sequence model)
- Lacticaseibacillus paracasei (strain ATCC 334 / BCRC 17002 / CCUG 31169 / CIP 107868 / KCTC 3260 / NRRL B-441) (Lactobacillus paracasei): lepA, Elongation factor 4 (Q038N6; by sequence model); tuf, Elongation factor Tu (Q039K9; physiological direction left-to-right; by sequence model)
- Lactiplantibacillus plantarum (strain ATCC BAA-793 / NCIMB 8826 / WCFS1) (Lactobacillus plantarum): lepA2, Elongation factor 4 2 (Q88T65; by sequence model); tuf, Elongation factor Tu (Q88VE0; physiological direction left-to-right; by sequence model); lepA1, Elongation factor 4 1 (Q88VN0; by sequence model)
- Lactobacillus acidophilus (strain ATCC 700396 / NCK56 / N2 / NCFM): lepA, Elongation factor 4 (Q5FJP6; by sequence model); tuf, Elongation factor Tu (Q5FKR8; physiological direction left-to-right; by sequence model)
- Lactobacillus delbrueckii subsp. bulgaricus (strain ATCC 11842 / DSM 20081 / BCRC 10696 / JCM 1002 / NBRC 13953 / NCIMB 11778 / NCTC 12712 / WDCM 00102 / Lb 14): lepA, Elongation factor 4 (Q1G9R4; by sequence model); tuf, Elongation factor Tu (Q1GAQ0; physiological direction left-to-right; by sequence model)
- Lactobacillus delbrueckii subsp. bulgaricus (strain ATCC BAA-365 / Lb-18): lepA, Elongation factor 4 (Q049W8; by sequence model); tuf, Elongation factor Tu (Q04B37; physiological direction left-to-right; by sequence model)
- Lactobacillus gasseri (strain ATCC 33323 / DSM 20243 / BCRC 14619 / CIP 102991 / JCM 1131 / KCTC 3163 / NCIMB 11718 / NCTC 13722 / AM63): tuf, Elongation factor Tu (Q042T5; physiological direction left-to-right; by sequence model); lepA, Elongation factor 4 (Q044A7; by sequence model)
- Lactobacillus helveticus (strain DPC 4571): tuf, Elongation factor Tu (A8YUS2; physiological direction left-to-right; by sequence model); lepA, Elongation factor 4 (A8YVQ1; by sequence model)
- Lactobacillus johnsonii (strain CNCM I-12250 / La1 / NCC 533): lepA, Elongation factor 4 (P60790; by sequence model); tuf, Elongation factor Tu (Q74JU6; physiological direction left-to-right; by sequence model)
- Lactococcus lactis subsp. cremoris (strain MG1363): lepA, Elongation factor 4 (A2RL76; by sequence model); tuf, Elongation factor Tu (A2RMT1; physiological direction left-to-right; by sequence model)
- Lactococcus lactis subsp. cremoris (strain SK11): tuf, Elongation factor Tu (Q02WY9; physiological direction left-to-right; by sequence model); lepA, Elongation factor 4 (Q02Z80; by sequence model)
- Lactococcus lactis subsp. lactis (strain IL1403) (Streptococcus lactis): tuf, Elongation factor Tu (Q9CEI0; physiological direction left-to-right; by sequence model); lepA, Elongation factor 4 (Q9CGI8; by sequence model)
- Lake Victoria marburgvirus (strain Angola/2005) (MARV): L, RNA-directed RNA polymerase L (Q1PD54; by similarity)
- Lake Victoria marburgvirus (strain Musoke-80) (MARV) (Marburg virus (strain Kenya/Musoke/1980)): L, RNA-directed RNA polymerase L (P31352; by similarity)
- Lake Victoria marburgvirus (strain Ozolin-75) (MARV) (Marburg virus (strain South Africa/Ozolin/1975)): L, RNA-directed RNA polymerase L (Q6UY63; by similarity)
- Lake Victoria marburgvirus (strain Popp-67) (MARV) (Marburg virus (strain West Germany/Popp/1967)): L, RNA-directed RNA polymerase L (P35262; by similarity)
- Lake Victoria marburgvirus (strain Ravn-87) (MARV) (Marburg virus (strain Kenya/Ravn/1987)): L, RNA-directed RNA polymerase L (Q1PDC4; by similarity)
- Laribacter hongkongensis (strain HLHK9): lepA, Elongation factor 4 (C1D7L2; by sequence model)
- Latilactobacillus sakei subsp. sakei (strain 23K) (Lactobacillus sakei subsp. sakei): lepA, Elongation factor 4 (Q38W39; by sequence model); tuf, Elongation factor Tu (Q38WR7; physiological direction left-to-right; by sequence model)
- Lawsonia intracellularis (strain PHE/MN1-00): tuf, Elongation factor Tu (Q1MPT8; physiological direction left-to-right; by sequence model); lepA, Elongation factor 4 (Q1MQF3; by sequence model)
- Legionella pneumophila (strain Corby): lepA, Elongation factor 4 (A5ID24; by sequence model); tuf1, Elongation factor Tu (A5IHR6; physiological direction left-to-right; by sequence model)
- Legionella pneumophila (strain Lens): lepA, Elongation factor 4 (Q5WVI1; by sequence model); tuf1, Elongation factor Tu (Q5WZL4; physiological direction left-to-right; by sequence model)
- Legionella pneumophila (strain Paris): lepA, Elongation factor 4 (Q5X443; by sequence model); tuf1, Elongation factor Tu (Q5X873; physiological direction left-to-right; by sequence model)
- Legionella pneumophila subsp. pneumophila (strain Philadelphia 1 / ATCC 33152 / DSM 7513): lepA, Elongation factor 4 (Q5ZUD2; by sequence model); tuf1, Elongation factor Tu (Q5ZYP5; physiological direction left-to-right; by sequence model)
- Leifsonia xyli subsp. xyli (strain CTCB07): tuf, Elongation factor Tu (Q6ACZ0; physiological direction left-to-right; by sequence model); lepA, Elongation factor 4 (Q6AEB5; by sequence model)
- Leishmania braziliensis: LbrM20_V2.0500, Translation factor GUF1 homolog, mitochondrial (A4HAG7; by sequence model)
- Leishmania infantum: LinJ34.0590, Translation factor GUF1 homolog, mitochondrial (A4I9M7; by sequence model)
- Leishmania major: LmjF34.0570, Translation factor GUF1 homolog, mitochondrial (Q4Q3F0; by sequence model)
- Lentinula edodes (Shiitake mushroom) (Lentinus edodes): Ras-like protein (P28775; by similarity)
- Lepidoglyphus destructor (Storage mite) (Glycyphagus destructor): Tubulin alpha chain (Q8WQ47; physiological direction left-to-right; by similarity)
- Leptolyngbya boryana (Plectonema boryanum): tufA, Elongation factor Tu (P50066; physiological direction left-to-right; by sequence model)
- Leptolyngbya ectocarpi (Phormidium ectocarpi): tufA, Elongation factor Tu (P50065; physiological direction left-to-right; by sequence model)
- Leptomonas seymouri: Tubulin alpha chain (P10489; physiological direction left-to-right; by similarity)
- Leptospira biflexa serovar Patoc (strain Patoc 1 / ATCC 23582 / Paris): lepA, Elongation factor 4 (B0SRL4; by sequence model); tuf, Elongation factor Tu (B0SSH9; physiological direction left-to-right; by sequence model)
- Leptospira biflexa serovar Patoc (strain Patoc 1 / Ames): lepA, Elongation factor 4 (B0S8S7; by sequence model); tuf, Elongation factor Tu (B0SAF6; physiological direction left-to-right; by sequence model)
- Leptospira borgpetersenii serovar Hardjo-bovis (strain JB197): tuf, Elongation factor Tu (Q04PT6; physiological direction left-to-right; by sequence model); lepA, Elongation factor 4 (Q04SN9; by sequence model)
- Leptospira borgpetersenii serovar Hardjo-bovis (strain L550): lepA, Elongation factor 4 (Q050R3; by sequence model); tuf1, Elongation factor Tu (Q055E6; physiological direction left-to-right; by sequence model)
- Leptospira interrogans serogroup Icterohaemorrhagiae serovar Lai (strain 56601): lepA, Elongation factor 4 (Q8F500; by sequence model); tuf, Elongation factor Tu (Q9XD38; physiological direction left-to-right; by sequence model)
- Leptospira interrogans serogroup Icterohaemorrhagiae serovar copenhageni (strain Fiocruz L1-130): tuf, Elongation factor Tu (Q72NF9; physiological direction left-to-right; by sequence model); lepA, Elongation factor 4 (Q72QU8; by sequence model)
- Leptothrix cholodnii (strain ATCC 51168 / LMG 8142 / SP-6) (Leptothrix discophora (strain SP-6)): lepA, Elongation factor 4 (B1XZN0; by sequence model)
- Lettuce big-vein associated virus (isolate Japan/Kagawa) (LBVaV): L, RNA-directed RNA polymerase L (Q8B0U2; by similarity)
- Lettuce necrotic yellows virus (isolate 318) (LNYV): L, RNA-directed RNA polymerase L (Q4W382; by similarity)
- Leuconostoc citreum (strain KM20): tuf, Elongation factor Tu (B1MY04; physiological direction left-to-right; by sequence model)
- Leuconostoc mesenteroides subsp. mesenteroides (strain ATCC 8293 / DSM 20343 / BCRC 11652 / CCM 1803 / JCM 6124 / NCDO 523 / NBRC 100496 / NCIMB 8023 / NCTC 12954 / NRRL B-1118 / 37Y): tuf, Elongation factor Tu (Q03YI2; physiological direction left-to-right; by sequence model)
- Levilactobacillus brevis (strain ATCC 367 / BCRC 12310 / CIP 105137 / JCM 1170 / LMG 11437 / NCIMB 947 / NCTC 947) (Lactobacillus brevis): tuf, Elongation factor Tu (Q03QN5; physiological direction left-to-right; by sequence model); lepA, Elongation factor 4 (Q03QU8; by sequence model)
- Ligilactobacillus salivarius (strain UCC118) (Lactobacillus salivarius): tuf, Elongation factor Tu (Q1WU83; physiological direction left-to-right; by sequence model); lepA, Elongation factor 4 (Q1WUE6; by sequence model)
- Limanda limanda (Common dab) (Pleuronectes limanda): ras, Ras-like protein (Q91079; by similarity)
- Limnospira platensis (Arthrospira platensis): tuf, Elongation factor Tu (P13552; physiological direction left-to-right; by sequence model)
- Limosilactobacillus fermentum (strain NBRC 3956 / LMG 18251) (Lactobacillus fermentum): tuf, Elongation factor Tu (B2GBC2; physiological direction left-to-right; by sequence model); lepA, Elongation factor 4 (B2GBR9; by sequence model)
- Limosilactobacillus reuteri (strain DSM 20016) (Lactobacillus reuteri): tuf, Elongation factor Tu (A5VJ92; physiological direction left-to-right; by sequence model); lepA, Elongation factor 4 (A5VJE9; by sequence model)
- Limosilactobacillus reuteri subsp. reuteri (strain JCM 1112) (Lactobacillus reuteri): tuf, Elongation factor Tu (B2G6R2; physiological direction left-to-right; by sequence model); lepA, Elongation factor 4 (B2G6W5; by sequence model)
- Listeria innocua serovar 6a (strain ATCC BAA-680 / CLIP 11262): tuf, Elongation factor Tu (Q927I6; physiological direction left-to-right; by sequence model); lepA, Elongation factor 4 (Q92BN4; by sequence model)
- Listeria monocytogenes serotype 4a (strain HCC23): tuf, Elongation factor Tu (B8DAY7; physiological direction left-to-right; by sequence model); lepA, Elongation factor 4 (B8DE32; by sequence model)
- Listeria monocytogenes serotype 4b (strain CLIP80459): lepA, Elongation factor 4 (C1KVC6; by sequence model); tuf, Elongation factor Tu (C1KZK6; physiological direction left-to-right; by sequence model)
- Listeria monocytogenes serotype 4b (strain F2365): tuf, Elongation factor Tu (Q71WB9; physiological direction left-to-right; by sequence model); lepA, Elongation factor 4 (Q71ZJ1; by sequence model)
- Listeria monocytogenes serovar 1/2a (strain ATCC BAA-679 / EGD-e): tuf, Elongation factor Tu (Q8Y422; physiological direction left-to-right; by sequence model); lepA, Elongation factor 4 (Q8Y742; by sequence model)
- Listeria welshimeri serovar 6b (strain ATCC 35897 / DSM 20650 / CCUG 15529 / CIP 8149 / NCTC 11857 / SLCC 5334 / V8): lepA, Elongation factor 4 (A0AIS8; by sequence model); tuf, Elongation factor Tu (A0ALY8; physiological direction left-to-right; by sequence model)
- Locusta migratoria (Migratory locust): ARF1, ADP-ribosylation factor 1 (P61210; by similarity)
- Lodderomyces elongisporus (strain ATCC 11503 / CBS 2605 / JCM 1781 / NBRC 1676 / NRRL YB-4239) (Yeast) (Saccharomyces elongisporus): GUF1, Translation factor GUF1, mitochondrial (A5DWY7; by sequence model); SAR1, Small COPII coat GTPase SAR1 (A5E5G3)
- Lotus japonicus (Lotus corniculatus var. japonicus): RAC1, Rac-like GTP-binding protein RAC1 (O04369; physiological direction left-to-right; by similarity); RAC2, Rac-like GTP-binding protein RAC2 (Q40220; physiological direction left-to-right; by similarity)
- Lymnaea stagnalis (Great pond snail) (Helix stagnalis): RAB18A, Ras-related protein Rab-18 (Q05976; physiological direction left-to-right; by similarity)
- Lysinibacillus sphaericus (strain C3-41): tuf, Elongation factor Tu (B1HMZ0; physiological direction left-to-right; by sequence model)
- Lytechinus pictus (Painted sea urchin): Tubulin alpha chain (P02553; physiological direction left-to-right; by similarity)
- Macaca fascicularis (Crab-eating macaque) (Cynomolgus monkey): RAB5A, Ras-related protein Rab-5A (P61271; physiological direction left-to-right; by similarity); TUBA4A, Tubulin alpha-4A chain (P68367; physiological direction left-to-right; by similarity); RALB, Ras-related protein Ral-B (Q4R379; curator inference); RAN, GTP-binding nuclear protein Ran (Q4R4M9; physiological direction left-to-right; by similarity); CDC42, Cell division control protein 42 homolog (Q4R4R6; physiological direction left-to-right; by similarity); RAB3A, Ras-related protein Rab-3A (Q4R4R9; physiological direction left-to-right; by similarity); ARL8B, ADP-ribosylation factor-like protein 8B (Q4R4S4; physiological direction left-to-right; by similarity); RAB2A, Ras-related protein Rab-2A (Q4R4X6; physiological direction left-to-right; by similarity); TUBA1B, Tubulin alpha-1B chain (Q4R538; physiological direction left-to-right; by similarity); GPN2, GPN-loop GTPase 2 (Q4R579; physiological direction left-to-right; by similarity); GNAI2, Guanine nucleotide-binding protein G(i) subunit alpha-2 (Q4R592; physiological direction left-to-right; by similarity); RAB8A, Ras-related protein Rab-8A (Q4R5P1; physiological direction left-to-right; by similarity); ARF1, ADP-ribosylation factor 1 (Q4R5P2; by similarity); LSG1, Large subunit GTPase 1 homolog (Q4R8L2; by similarity); RAB1B, Ras-related protein Rab-1B (Q4R8X3; physiological direction left-to-right; by similarity); SRP54, Signal recognition particle subunit SRP54 (Q4R965; physiological direction left-to-right; by similarity); RAP1B, Ras-related protein Rap-1b (Q4R9D4; by similarity); ATL1, Atlastin-1 (Q60HD2; physiological direction left-to-right; by similarity); DIRAS2, GTP-binding protein Di-Ras2 (Q95KD9; by similarity); ATL2, Atlastin-2 (Q95LN3; physiological direction left-to-right; by similarity)
- Macrococcoides caseolyticum (strain JCSC5402) (Macrococcus caseolyticus): lepA, Elongation factor 4 (B9E6X5; by sequence model); tuf, Elongation factor Tu (B9E8Q0; physiological direction left-to-right; by sequence model)
- Magnetococcus marinus (strain ATCC BAA-1437 / JCM 17883 / MC-1): tuf1, Elongation factor Tu (A0L5V8; physiological direction left-to-right; by sequence model); lepA, Elongation factor 4 (A0L631; by sequence model)
- Maize mosaic virus (isolate Maize/United States/Reed/2005) (MMV): L, RNA-directed RNA polymerase L (Q6E0W6; by similarity)
- Malacoplasma penetrans (strain HF-2) (Mycoplasma penetrans): lepA, Elongation factor 4 (Q8EWZ9; by sequence model); tuf, Elongation factor Tu (Q8EX18; physiological direction left-to-right; by sequence model)
- Mannheimia succiniciproducens (strain KCTC 0769BP / MBEL55E): tuf1, Elongation factor Tu (Q65QG6; physiological direction left-to-right; by sequence model); lepA, Elongation factor 4 (Q65VN2; by sequence model)
- Mantoniella squamata (Unicellular alga): tufA, Elongation factor Tu, chloroplastic (P50379; physiological direction left-to-right; by sequence model)
- Maricaulis maris (strain MCS10) (Caulobacter maris): tuf1, Elongation factor Tu (Q0ANN1; physiological direction left-to-right; by sequence model); lepA, Elongation factor 4 (Q0ATE3; by sequence model)
- Maridesulfovibrio salexigens (strain ATCC 14822 / DSM 2638 / NCIMB 8403 / VKM B-1763) (Desulfovibrio salexigens): lepA, Elongation factor 4 (C6BST2; by sequence model); tuf, Elongation factor Tu (C6C171; physiological direction left-to-right; by sequence model)
- Marinobacter nauticus (strain ATCC 700491 / DSM 11845 / VT8) (Marinobacter aquaeolei): tuf, Elongation factor Tu (A1TYJ5; physiological direction left-to-right; by sequence model); lepA, Elongation factor 4 (A1U2V8; by sequence model)
- Marinomonas sp. (strain MWYL1): tuf, Elongation factor Tu (A6W394; physiological direction left-to-right; by sequence model)
- Measles virus (strain Edmonston) (MeV) (Subacute sclerose panencephalitis virus): L, RNA-directed RNA polymerase L (P12576; by similarity)
- Measles virus (strain Edmonston-AIK-C vaccine) (MeV) (Subacute sclerose panencephalitis virus): L, RNA-directed RNA polymerase L (P35975; by similarity)
- Measles virus (strain Ichinose-B95a) (MeV) (Subacute sclerose panencephalitis virus): L, RNA-directed RNA polymerase L (Q9WMB3; by similarity)
- Meleagris gallopavo (Wild turkey): GNA11, Guanine nucleotide-binding protein subunit alpha-11 (P45645; physiological direction left-to-right; by similarity); KRAS, GTPase KRas (P79800; by similarity)
- Meriones unguiculatus (Mongolian jird) (Gerbillus unguiculatus): TUBA1B, Tubulin alpha-1B chain (P68360; physiological direction left-to-right; by similarity)
- Mesocricetus auratus (Golden hamster): RAB2A, Ras-related protein Rab-2A (P86207; physiological direction left-to-right; by similarity); Tubulin alpha-3 chain (P86234; physiological direction left-to-right; by similarity); TUFM, Elongation factor Tu, mitochondrial (P86251; physiological direction left-to-right; by similarity); RAB13, Ras-related protein Rab-13 (Q5KTJ6; physiological direction left-to-right; by similarity); RAB3B, Ras-related protein Rab-3B (Q5KTJ7; physiological direction left-to-right; by similarity); HRAS, GTPase HRas (Q60529; by similarity)
- Mesomycoplasma hyopneumoniae (strain 232) (Mycoplasma hyopneumoniae): tuf, Elongation factor Tu (Q600B6; physiological direction left-to-right; by sequence model); lepA, Elongation factor 4 (Q9ZHZ8; by sequence model)
- Mesomycoplasma hyopneumoniae (strain 7448) (Mycoplasma hyopneumoniae): tuf, Elongation factor Tu (Q4A7K0; physiological direction left-to-right; by sequence model); lepA, Elongation factor 4 (Q4A8T9; by sequence model)
- Mesomycoplasma hyopneumoniae (strain J / ATCC 25934 / NCTC 10110) (Mycoplasma hyopneumoniae): tuf, Elongation factor Tu (Q4A9G1; physiological direction left-to-right; by sequence model); lepA, Elongation factor 4 (Q4AAQ8; by sequence model)
- Mesoplasma florum (strain ATCC 33453 / NBRC 100688 / NCTC 11704 / L1) (Acholeplasma florum): tuf, Elongation factor Tu (Q6F0J5; physiological direction left-to-right; by sequence model); lepA, Elongation factor 4 (Q6F0Z2; by sequence model)
- Mesorhizobium japonicum (strain LMG 29417 / CECT 9101 / MAFF 303099) (Mesorhizobium loti (strain MAFF 303099)): tufA, Elongation factor Tu (Q981F7; physiological direction left-to-right; by sequence model); lepA, Elongation factor 4 (Q98DV1; by sequence model)
- Mesostigma viride (Green alga): tufA, Elongation factor Tu, chloroplastic (Q9MUP0; physiological direction left-to-right; by sequence model)
- Metallosphaera sedula (strain ATCC 51363 / DSM 5348 / JCM 9185 / NBRC 15509 / TH2): tuf, Elongation factor 1-alpha (A4YCR6; physiological direction left-to-right; by sequence model); srp54, Signal recognition particle 54 kDa protein (A4YHL0; by sequence model)
- Metamycoplasma arthritidis (strain 158L3-1) (Mycoplasma arthritidis): lepA, Elongation factor 4 (B3PLU0; by sequence model); tuf, Elongation factor Tu (B3PMU1; physiological direction left-to-right; by sequence model)
- Metamycoplasma hominis (strain ATCC 23114 / DSM 25592 / NBRC 14850 / NCTC 10111 / PG21) (Mycoplasma hominis): ftsY, Signal recognition particle receptor FtsY (O32861; by sequence model); tuf, Elongation factor Tu (P22679; physiological direction left-to-right; by sequence model)
- Methanobrevibacter smithii (strain ATCC 35061 / DSM 861 / OCM 144 / PS): tuf, Elongation factor 1-alpha (A5ULM5; physiological direction left-to-right; by sequence model); srp54, Signal recognition particle 54 kDa protein (A5UMY7; by sequence model)
- Methanocaldococcus jannaschii (strain ATCC 43067 / DSM 2661 / JAL-1 / JCM 10045 / NBRC 100440) (Methanococcus jannaschii): srp54, Signal recognition particle 54 kDa protein (Q57565; by sequence model); ftsY, Signal recognition particle receptor FtsY (Q57739; by sequence model); tuf, Elongation factor 1-alpha (Q57770; physiological direction left-to-right; by sequence model); eif2g, Translation initiation factor 2 subunit gamma (Q58657; by sequence model)
